# D(2) dopamine receptor (gene DRD2, UniProt P20288, BMDBP02689)

Organism: Bos taurus
Type: enzyme
Specific function: Dopamine receptor whose activity is mediated by G proteins which inhibit adenylyl cyclase.

## Associated metabolites
Dopamine